# COP9 signalosome variant 1
Organism: Homo sapiens
Complex Portal accession: CPX-1870
Also called: Signalosome; CSN complex; Cop9 complex

Essential regulator of the ubiquitin (Ubl) conjugation pathway by mediating the deneddylation of the cullin subunits of SCF-type E3 ligase complexes, leading to decrease ofthe Ubl ligase activity of SCF-type complexes such as SCF, CSA or DDB2.

Gene Ontology: COP9 signalosome (GO:0008180); nucleus (GO:0005634); cytoplasm (GO:0005737); regulation of protein neddylation (GO:2000434); protein neddylation (GO:0045116)

Components:
- zinc(2+) (CHEBI:29105)
- COPS2 (COP9 signalosome complex subunit 2, UniProt P61201)
- GPS1 (COP9 signalosome complex subunit 1, UniProt Q13098)
- COPS6 (COP9 signalosome complex subunit 6, UniProt Q7L5N1)
- COPS5 (COP9 signalosome complex subunit 5, UniProt Q92905)
- COPS8 (COP9 signalosome complex subunit 8, UniProt Q99627)
- COPS4 (COP9 signalosome complex subunit 4, UniProt Q9BT78)
- COPS7A (COP9 signalosome complex subunit 7a, UniProt Q9UBW8)
- COPS3 (COP9 signalosome complex subunit 3, UniProt Q9UNS2)

PDB structures: 4wsn, 4d10
EMDB maps: EMD-3313, EMD-3314, EMD-3315, EMD-3316, EMD-3317
Evidence: physical interaction evidence used in manual assertion (ECO:0000353); intact:EBI-16113910